Organism: Physcomitrium patens (Spreading-leaved earth moss) (Physcomitrella patens)

Member: Ent-kaurene synthase CPS/KS, chloroplastic, gene CPS/KS (Pp1s130_5V6.1), UniProt A5A8G0, EC 4.2.3.19, 4.2.3.-, 4.2.3.229, 5.5.1.13, 4.2.3.103, 4.2.3.29
  (2E,6E,10E)-geranylgeranyl diphosphate => ent-copalyl diphosphate [RHEA:14841] PMID:17064690
  ent-copalyl diphosphate => ent-kaur-16-ene + diphosphate [RHEA:22220] PMID:17064690, PMID:26248039
  ent-copalyl diphosphate => ent-beyerene + diphosphate [RHEA:79011] PMID:26248039
  ent-copalyl diphosphate => ent-sandaracopimara-8(14),15-diene + diphosphate [RHEA:25536] PMID:26248039
  ent-copalyl diphosphate => ent-isokaurene + diphosphate [RHEA:25759] PMID:26248039
  ent-copalyl diphosphate + H2O => 16alpha-hydroxy-ent-kaurene + diphosphate [RHEA:81231] PMID:17064690, PMID:26248039
  Cofactors: Mg(2+)
  Location: Plastid, chloroplast
  Evidence for the pathway: experimental (PMID:26248039)

Pathway: terpenoid biosynthesis (secondary metabolite biosynthesis) in Physcomitrium patens (Spreading-leaved earth moss) (Physcomitrella patens).
